Organism: Homo sapiens
Source: connectomeDB2020, location

Members (820):
ABCA1, ACE, ACKR1, ACKR2, ACKR3, ACKR4, ACVR1, ACVR1B, ACVR1C, ACVR2A, ACVR2B, ACVRL1, ADAM10, ADAM11, ADAM12, ADAM15, ADAM17, ADAM2, ADAM22, ADAM23, ADAM28, ADAM29, ADAM7, ADAM9, ADCY1, ADCYAP1R1, ADGRB1, ADGRE5, ADGRG1, ADGRL1, ADIPOR1, ADIPOR2, ADORA1, ADORA2B, ADRA2A, ADRA2B, ADRB2, AFDN, AGR2, AGTR1, AGTR2, ALCAM, ALK, AMFR, AMHR2, ANPEP, ANXA1, ANXA2, APCDD1, APLNR
APLP2, APP, AR, ARF1, ART1, ASGR1, ASGR2, ATP1A3, ATP5F1B, ATP6AP2, ATRN, AVPR1A, AVPR1B, AVPR2, AXL, BAMBI, BCAM, BDKRB1, BDKRB2, BEX3, BMPR1A, BMPR1B, BMPR2, BOC, BRS3, BSG, BST2, BTC, BTLA, C3AR1, C5AR1, C5AR2, CADM1, CADM3, CALCR, CALCRL, CANX, CAV1, CCKAR, CCKBR, CCR1, CCR10, CCR2, CCR3, CCR4, CCR5, CCR6, CCR7, CCR8, CCR9
CCRL2, CD14, CD151, CD160, CD163, CD177, CD180, CD19, CD1A, CD1B, CD1D, CD2, CD200, CD200R1, CD200R1L, CD209, CD22, CD226, CD24, CD244, CD248, CD27, CD274, CD28, CD300LB, CD320, CD33, CD34, CD36, CD38, CD4, CD40, CD40LG, CD44, CD46, CD47, CD48, CD5, CD52, CD53, CD55, CD58, CD6, CD63, CD69, CD7, CD70, CD72, CD74, CD79A
CD80, CD81, CD82, CD84, CD86, CD8A, CD9, CD93, CD96, CD99, CDH1, CDH7, CDON, CEACAM1, CEACAM5, CEACAM6, CEACAM8, CFC1, CFC1B, CFTR, CHL1, CHRM3, CHRNA7, CKAP4, CLEC14A, CLEC1B, CLEC2A, CLEC2B, CLEC2D, CLEC4G, CLEC4M, CMKLR1, CMKLR2, CNR1, CNTFR, CNTN1, CNTN4, CNTN6, CNTNAP1, CNTNAP2, COL13A1, CR1, CR2, CRHR1, CRHR2, CRIPTO, CRLF1, CRLF2, CRLF3, CRTAM
CSF1R, CSF2RA, CSF2RB, CSF3R, CSPG4, CTLA4, CX3CR1, CXADR, CXCR1, CXCR2, CXCR3, CXCR4, CXCR5, CXCR6, DAG1, DCBLD2, DCC, DCHS1, DDR1, DDR2, DIP2A, DLK1, DLK2, DLL1, DLL3, DLL4, DNAJB11, DPP4, DSC1, DSC2, DSC3, DSG1, DSG2, DSG3, DSG4, DYSF, EDA2R, EDAR, EDNRA, EDNRB, EFNA1, EFNA2, EFNA3, EFNA4, EFNA5, EFNB1, EFNB2, EFNB3, EGFR, ENG
ENO1, EPCAM, EPHA1, EPHA2, EPHA3, EPHA4, EPHA5, EPHA6, EPHA7, EPHA8, EPHB1, EPHB2, EPHB3, EPHB4, EPHB6, EPOR, ERBB2, ERBB3, ERBB4, F11R, F2R, F2RL1, F2RL2, F2RL3, F3, FAP, FAS, FASLG, FCER2, FCGR1A, FGFR1, FGFR2, FGFR3, FGFR4, FGFRL1, FLOT1, FLT1, FLT3, FLT4, FPR1, FPR2, FPR3, FSHR, FZD1, FZD10, FZD2, FZD3, FZD4, FZD5, FZD6
FZD7, FZD8, FZD9, GALR1, GALR2, GALR3, GAS1, GCGR, GFRA1, GFRA2, GFRA3, GFRA4, GFRAL, GHR, GHRHR, GHSR, GIPR, GLG1, GLP1R, GLP2R, GNAI2, GNRHR, GP1BA, GP6, GP9, GPC1, GPC3, GPC4, GPC5, GPIHBP1, GPR135, GPR151, GPR19, GPR35, GPR37, GPR37L1, GPR39, GPR75, GRIN2D, GRM1, GRM5, GRPR, GUCY2C, GUCY2D, HAS2, HAVCR1, HAVCR2, HCRTR1, HCRTR2, HHIP
HHLA2, HJV, HLA-A, HLA-B, HLA-C, HLA-E, HLA-F, HLA-G, HMMR, HRAS, HRH4, HTR2C, ICAM1, ICAM2, ICAM3, ICAM4, ICAM5, ICOS, ICOSLG, IFNAR1, IFNAR2, IFNGR1, IFNGR2, IFNLR1, IGF1R, IGF2R, IGFLR1, IGSF11, IL10RA, IL10RB, IL11RA, IL12RB1, IL12RB2, IL13RA1, IL13RA2, IL15RA, IL17RA, IL17RB, IL17RC, IL17RE, IL18R1, IL18RAP, IL1R1, IL1R2, IL1RAP, IL1RAPL1, IL1RL1, IL1RL2, IL20RA, IL20RB
IL21R, IL22RA1, IL22RA2, IL23R, IL27RA, IL2RA, IL2RB, IL2RG, IL31RA, IL3RA, IL4R, IL5RA, IL6R, IL6ST, IL7R, IL9R, INSR, ITGA1, ITGA10, ITGA11, ITGA2, ITGA2B, ITGA3, ITGA4, ITGA5, ITGA6, ITGA7, ITGA8, ITGA9, ITGAD, ITGAE, ITGAL, ITGAM, ITGAV, ITGAX, ITGB1, ITGB2, ITGB3, ITGB4, ITGB5, ITGB6, ITGB7, ITGB8, JAG1, JAG2, JAM2, JAM3, JAML, JMJD6, KCNJ10
KCNJ15, KDR, KEL, KIR2DL1, KIR2DL3, KIR2DL4, KIR2DS4, KIR3DL1, KIR3DL2, KIR3DS1, KISS1R, KIT, KL, KLB, KLRB1, KLRC1, KLRC2, KLRD1, KLRF1, KLRF2, KLRG1, KLRK1, KREMEN1, KREMEN2, L1CAM, LAG3, LAIR1, LAMA4, LAMP1, LAMP2, LDLR, LEPR, LGR4, LGR5, LGR6, LHCGR, LIFR, LILRA3, LILRA4, LILRB1, LILRB2, LILRB4, LINGO1, LMBR1L, LPAR1, LPAR2, LPAR3, LPAR4, LRFN3, LRFN5
LRP1, LRP11, LRP2, LRP4, LRP5, LRP6, LRP8, LRPAP1, LRRC4, LRRC4C, LSR, LTB, LTBR, LTK, LY9, MADCAM1, MAG, MARCO, MAS1, MC1R, MC2R, MC3R, MC4R, MC5R, MCAM, MCHR1, MCHR2, MELTF, MERTK, MET, MICA, MICB, MLNR, MMP24, MPL, MRC1, MRGPRX1, MRGPRX2, MST1R, MTNR1A, MTNR1B, MUSK, NCAM1, NCR1, NCR2, NCR3, NCR3LG1, NCSTN, NECTIN1, NECTIN2
NECTIN3, NECTIN4, NEO1, NGFR, NLGN1, NLGN2, NLGN3, NLGN4X, NMBR, NMUR1, NMUR2, NOTCH1, NOTCH2, NOTCH3, NOTCH4, NPBWR1, NPBWR2, NPFFR1, NPFFR2, NPR1, NPR2, NPR3, NPSR1, NPY1R, NPY2R, NPY4R, NPY5R, NRCAM, NRG1, NRG3, NRP1, NRP2, NRXN1, NRXN2, NRXN3, NT5E, NTRK1, NTRK2, NTRK3, NTSR1, NTSR2, OGFR, OLR1, OMG, OPRD1, OPRK1, OPRL1, OPRM1, OSMR, OXTR
P2RY12, P2RY14, PDCD1, PDCD1LG2, PDGFRA, PDGFRB, PDPN, PECAM1, PHEX, PILRA, PILRB, PITPNM3, PLA2R1, PLAUR, PLD2, PLG, PLGRKT, PLSCR1, PLSCR4, PLXDC1, PLXDC2, PLXNA1, PLXNA2, PLXNA3, PLXNA4, PLXNB1, PLXNB2, PLXNB3, PLXNC1, PLXND1, PODXL2, PRLHR, PRLR, PROCR, PROKR1, PROKR2, PRTG, PSEN1, PTCH1, PTCH2, PTDSS1, PTGDR, PTGDR2, PTGS2, PTH1R, PTH2R, PTK7, PTPRB, PTPRC, PTPRD
PTPRF, PTPRG, PTPRJ, PTPRK, PTPRM, PTPRS, PTPRZ1, PVR, PVRIG, QRFPR, RAET1G, RAET1L, RAMP1, RAMP2, RAMP3, RET, RGMB, RHBDL2, RNF43, ROBO1, ROBO2, ROBO3, ROBO4, ROR1, ROR2, RPSA, RTN4, RTN4R, RTN4RL1, RTN4RL2, RXFP1, RXFP2, RXFP3, RXFP4, RYK, S1PR2, SCARB1, SCARF1, SCN5A, SCN8A, SCTR, SDC1, SDC2, SDC3, SDC4, SECTM1, SELE, SELL, SELP, SELPLG
SEMA4A, SEMA4B, SEMA4C, SEMA4D, SEMA4G, SEMA5A, SEMA6A, SEMA6B, SEMA6D, SEMA7A, SERTAD1, SHANK1, SIGLEC1, SIGLEC10, SIGLEC5, SIGLEC9, SIRPA, SIRPG, SLAMF1, SLAMF6, SLAMF7, SLC16A1, SLC16A7, SLC40A1, SLITRK1, SLITRK2, SLITRK3, SLITRK5, SLITRK6, SMO, SORCS3, SORL1, SORT1, SPN, SSTR1, SSTR2, SSTR3, SSTR4, SSTR5, ST14, ST6GAL1, STRA6, STX1A, TACR1, TACR2, TACR3, TBXA2R, TEK, TFR2, TFRC
TGFBR1, TGFBR2, TGFBR3, THBD, THY1, TIE1, TIGIT, TIMD4, TLR2, TLR4, TLR5, TLR6, TMEM67, TMIGD2, TNF, TNFRSF10A, TNFRSF10B, TNFRSF10C, TNFRSF10D, TNFRSF11A, TNFRSF11B, TNFRSF12A, TNFRSF13B, TNFRSF13C, TNFRSF14, TNFRSF17, TNFRSF18, TNFRSF19, TNFRSF1A, TNFRSF1B, TNFRSF21, TNFRSF25, TNFRSF4, TNFRSF6B, TNFRSF8, TNFRSF9, TNFSF10, TNFSF11, TNFSF12, TNFSF13, TNFSF13B, TNFSF14, TNFSF15, TNFSF18, TNFSF4, TNFSF8, TNFSF9, TREM1, TREM2, TRHR
TSHR, TSPAN1, TYRO3, TYROBP, ULBP1, ULBP2, ULBP3, UNC5A, UNC5B, UNC5C, UNC5D, UTS2R, VASN, VIPR1, VIPR2, VLDLR, VSIR, VTCN1, XCR1, ZNRF3

Category: plasma membrane